Causal activity model. Organism: Saccharomyces cerevisiae S288C.

1. activity of AIT1 [mutant phenotype: PMID 36047762]
   occurs in: fungal-type vacuole membrane [PMID 36047762]
   is causally upstream of or within step 2 (negative regulation of TORC1 signaling) [mutant phenotype: PMID 36047762]

2. negative regulation of TORC1 signaling
   occurs in: fungal-type vacuole membrane [PMID 36047762]
   part of: cellular response to amino acid starvation [PMID 36047762]

Gene products: AIT1

Model: enabled by YDL180W Scer